EC 2.4.1.297: anthocyanidin 3-O-glucoside 2''-O-glucosyltransferase (BRENDA)
Reaction: UDP-alpha-D-glucose + an anthocyanidin 3-O-beta-D-glucoside = UDP + an anthocyanidin 3-O-sophoroside
Class: Transferases > Glycosyltransferases > Hexosyltransferases
Synonyms: 3GGT
KEGG pathways: Anthocyanin biosynthesis; Biosynthesis of secondary metabolites; Flavone and flavonol biosynthesis
MetaCyc pathways: anthocyanidin sophoroside metabolism; kaempferol glycoside biosynthesis (Arabidopsis); kaempferol triglucoside biosynthesis; quercetin glycoside biosynthesis (Arabidopsis); quercetin triglucoside biosynthesis; superpathway of anthocyanin biosynthesis (from cyanidin and cyanidin 3-O-glucoside); superpathway of anthocyanin biosynthesis (from delphinidin 3-O-glucoside); superpathway of anthocyanin biosynthesis (from pelargonidin 3-O-glucoside)

Protein in Erythrina crista-galli: studied in [Arita 2014]
Substrates and products in Erythrina crista-galli: enzyme catalyzes only the 2''-O-glucosylation of flavonoid 3-O-glucosideto produce flavonoid 3-O-sophoroside. Both anthocyanidin 3-O-glucosides and flavonol 3-O-glucosides are favorable acceptor substrates of the enzyme, whereas no activity is shown toward C-glucosylflavones such as isovitexin [Arita 2014]; UDP-alpha-D-glucose + cyanidin 3-O-beta-D-galactoside -> UDP + cyanidin 2''-O-alpha-D-glucoside 3-O-beta-D-galactoside (9.1% of the activity with cyanidin 3-O-beta-D-glucoside) [Arita 2014]; UDP-alpha-D-glucose + cyanidin 3-O-beta-D-glucoside -> UDP + cyanidin 3-O-sophoroside [Arita 2014]; UDP-alpha-D-glucose + delphinidin 3-O-beta-D-glucoside -> UDP + delphinidin 3-O-sophoroside (64.8% of the activity with cyanidin 3-O-beta-D-glucoside) [Arita 2014]; UDP-alpha-D-glucose + kaempferol 3-O-beta-D-glucoside -> UDP + kaempferol 3-O-sophoroside (41.6% of the activity with cyanidin 3-O-beta-D-glucoside) [Arita 2014]; UDP-alpha-D-glucose + pelargonidin 3-O-beta-D-glucoside -> UDP + pelargonidin 3-O-sophoroside (29.3% of the activity with cyanidin 3-O-beta-D-glucoside) [Arita 2014]; UDP-alpha-D-glucose + quercetin 3-O-beta-D-glucoside -> UDP + quercetin 3-O-sophoroside (33.8% of the activity with cyanidin 3-O-beta-D-glucoside) [Arita 2014]
Activators (+) in Erythrina crista-galli: dithiothreitol (1 mM, 125% of initial activity) [Arita 2014]
Inhibitors (-) in Erythrina crista-galli: 1,10-phenanthroline (1 mM, 84% residual activity) [Arita 2014]; 4-chloromercuribenzoate (1 mM, 4% residual activity) [Arita 2014]; Co2+ (1 mM, 31% residual activity) [Arita 2014]; Cu2+ (1 mM, 10% residual activity) [Arita 2014]; not inhibitory: EDTA at 1 mM [Arita 2014]; N-ethylmaleimide (1 mM, 16.4% residual activity) [Arita 2014]; Zn2+ (1 mM, 3.5% residual activity) [Arita 2014]
Source tissue in Erythrina crista-galli: petal [Arita 2014]
Subunits in Erythrina crista-galli: monomer (1 * 82000, SDS-PAGE) [Arita 2014]
Molecular weight in Erythrina crista-galli: 82000 Da (gel fitlration) [Arita 2014]
pH optimum in Erythrina crista-galli: 7.5 [Arita 2014]
pI in Erythrina crista-galli: 6.5 (isoelectric focusing) [Arita 2014]
Purification in Erythrina crista-galli: from petal [Arita 2014]
Names used in Erythrina crista-galli: 3GGT [Arita 2014]

Protein in Ipomoea batatas: studied in [Wang 2018]
Substrates and products in Ipomoea batatas: no acceptor substrates: cyanidin, cyanidin 3,5-O-diglucoside, and flavonol 3-O-glucoside. No donors: UDP-xylose, UDP-galactose, and UDP-arabinose [Wang 2018]; UDP-alpha-D-glucose + cyanidin 3-O-beta-D-glucoside -> UDP + cyanidin 3-O-sophoroside [Wang 2018]; UDP-alpha-D-glucose + peonidin 3-O-beta-D-glucoside -> UDP + peonidin 3-O-sophoroside [Wang 2018]; UDP-alpha-D-xylose + cyanidin 3-O-beta-D-glucoside -> UDP + cyanidin 3-O-glucosyl-2''-O-alpha-D-xyloside [Wang 2018]
Function in Ipomoea batatas: physiological function (wild-type and ugt79b1 mutants (defective in UDP carbohydrate-dependent glycosyltransferases) of Arabidopsis plants overexpressing 3GGT produce cyanidin 3-O-sophoroside) [Wang 2018]
Expression in Ipomoea batatas: 3GGT expression is associated with anthocyanin accumulation in different tissues during Ipomea batatas plant development and is regulated by the transcription factor IbMYB1 [Wang 2018]
Localisation in Ipomoea batatas: cytosol [Wang 2018]
Variants in Ipomoea batatas: T138I (no activity with substrates UDP-alpha-D-glucose + cyanidin 3-O-beta-D-glucoside) [Wang 2018]
Crystal structure in Ipomoea batatas: molecular docking studies. Residues Thr22/Ser276/Glu360/Gln337/Gln338/Trp334 form a binding pocket and interact with the uridine group of UDP-glucose. Glu277/His352/Ser357 show strong interactions with the diphosphate group [Wang 2018]

Protein in Ipomoea nil: studied in [Morita 2005]
Names used in Ipomoea nil: 3GGT [Morita 2005]
Organism in Ipomoea nil: Japanese morning glory [Morita 2005]

References:
[Morita 2005] Morita, Y.; Hoshino, A.; Kikuchi, Y.; Okuhara, H.; Ono, E.; Tanaka, Y.; Fukui, Y.; Saito, N.; Nitasaka, E.; Noguchi, H.; Iida, S. Japanese morning glory dusky mutants displaying reddish-brown or purplish-gray flowers are deficient in a novel glycosylation enzyme for anthocyanin biosynthesis, UDP-glucose:anthocyanidin 3-O-glucoside-2??-O-glucosyltransferase, due to 4-bp insertions in the gene (2005), Plant J., 42, 353-363.
[Arita 2014] Arita, T.; Miyazaki, S.; Teramoto, S.; Yoshitama, K. Major anthocyanin biosynthesis in the brilliant crimson petals from Erythrina crista-galli L (2014), Sci. Hortic., 168, 272-280.
[Wang 2018] Wang, H.; Wang, C.; Fan, W.; Yang, J.; Appelhagen, I.; Wu, Y.; Zhang, P. A novel glycosyltransferase catalyses the transfer of glucose to glucosylated anthocyanins in purple sweet potato (2018), J. Exp. Bot., 69, 5444-5459 .